MNXR205116: reaction in the MetaNetX namespace

Reaction: all-cis-12,15,18,21-tetracosatetraenoyl-CoA (MNXM1560356) + sn-glycerol 3-phosphate (MNXM66) = 1-Acylglycerol-3P-12,15,18,21-Tetra (MNXM1560486) + CoA (MNXM727276)
Mass and charge balanced.
Compounds:
- all-cis-12,15,18,21-tetracosatetraenoyl-CoA (MNXM1560356; vmhM:CE4855), C45H70N7O17P3S, charge -4, SMILES CCC=CCC=CCC=CCC=CCCCCCCCCCCC(=O)SCCN=C([O-])CCN=C([O-])C(O)C(C)(C)COP(=O)(O)OP(=O)(O)OCC1OC(N2C=NC3=C(N)N=CN=C32)C(O)C1OP(=O)([O-])[O-]
- sn-glycerol 3-phosphate (MNXM66; chebi:57597), C3H7O6P, charge -2, SMILES O=P([O-])([O-])OC[C@H](O)CO
- 1-Acylglycerol-3P-12,15,18,21-Tetra (MNXM1560486; vmhM:M00443), C27H45O7P, charge -2, SMILES CCC=CCC=CCC=CCC=CCCCCCCCCCCC(=O)OC[C@H](O)COP(=O)([O-])[O-]
- CoA (MNXM727276; chebi:57287), C21H32N7O16P3S, charge -4, SMILES CC(C)(COP(=O)([O-])OP(=O)([O-])OC[C@H]1O[C@@H](N2C=NC3=C2N=CN=C3N)[C@H](O)[C@@H]1OP(=O)([O-])[O-])[C@@H](O)C(=O)NCCC(=O)NCCS

The same reaction in each source database:
- VMH HMR_0533: Glycerol 3-phosphate + all-cis-12,15,18,21-tetracosatetraenoyl-CoA => Coenzyme A + 1-Acylglycerol-3P-12,15,18,21-Tetra
